Kinetic measurements of one enzymatic reaction
Actinomadura sp.: serine-type D-Ala-D-Ala carboxypeptidase (EC 3.4.16.4), dac (P39045). Source: Purification and characterization of PBP4a, a new low-molecular-weight penicillin-binding protein from Bacillus subtilis (PMID 11160090).
  forward direction; pH 7.5, 30 °C; kcat/Km(Nalpha-Acetyl-L-Lys-D-Ala-D-thiolactate) 1.3e+05 M^-1 s^-1, kcat 5.4 s^-1, Km(Nalpha-Acetyl-L-Lys-D-Ala-D-thiolactate) 4.2e-05 M
Bacillus subtilis: serine-type D-Ala-D-Ala carboxypeptidase (EC 3.4.16.4), dacC (P39844). Source: Purification and characterization of PBP4a, a new low-molecular-weight penicillin-binding protein from Bacillus subtilis (PMID 11160090).
  forward direction; recombinant; pH 7.5, 30 °C; kcat/Km(Nalpha-Acetyl-L-Lys-D-Ala-D-thiolactate) 3.5e+04 M^-1 s^-1, Km(Nalpha-Acetyl-L-Lys-D-Ala-D-thiolactate) 0.0004 M

Reaction: H2O + Nalpha-Acetyl-L-Lys-D-Ala-D-thiolactate <-> Thiolactate + Nalpha-Acetyl-L-Lys-D-Ala (SABIO-RK)